Signaling pathways underlying Sirt3-mediated regulation of autophagy
Potential relationship between Sirt3 and autophagy in ovarian cancer. Yuchuan Shi, et al. Oncol Lett. 2020 Nov;20(5):162. PMC7471650, F1

Potential signaling pathways underlying Sirt3-mediated regulation of autophagy. Sirt3 is involved in autophagy via the downregulation of p62. The Sirt3/FOXO3a/p62 and macrophage stimulating 1/Sirt3 signaling pathways can downregulate p62 expression. In addition, Sirt3 can directly activate PI3K/AKT signaling to inhibit autophagy. Mechanistically, Sirt3 indirectly controls the hyperactivation of AKT by regulating mitochondrial ROS production and ROS-mediated Ras-PI3K-AKT activation. Sirt3 can activate LKB1, such that the LKB1-AMPK-mTOR pathway serves an important role in autophagy. AMPK can inhibit mTOR directly to promote autophagy whilst also acting upstream of Sirt3. ROS can act as a trigger signal to induce autophagy through autophagy related protease 4. Autophagy may be suppressed by Sirt3 through the regulation of mitochondrial ROS production. The Sirt3/SOD2 pathway is involved in mitochondrial-derived O2-stimulated autophagic cell death. Sirt3-mediated deacetylation can significantly increase the activity of SOD2 to ultimately reduce intracellular ROS levels. Sirt3, sirtuin; FOXO3a, forkhead box O3; ROS, reactive oxygen species; LKB1, liver kinase B1; AMPK, 5′AMP-activated protein kinase; SOD2, superoxide dismutase 2.

Possible Homo sapiens genes, matched automatically to the figure's text: SOD2, SIRT3, MTOR
